MYO4 (SGD:S000000027)
GO-CAM causal activity model. Organism: Saccharomyces cerevisiae S288C.

Annotated activities:
- MYO4 has actin filament binding [direct assay: PMID 11381095]
- MYO4 has microfilament motor activity; input ACT1 [direct assay: PMID 11381095]
- MYO4 acts in endoplasmic reticulum inheritance [mutant phenotype: PMID 14691136]
- MYO4 acts in intracellular mRNA localization [mutant phenotype: PMID 9219698]
- MYO4 acts in mating type switching [mutant phenotype: PMID 8625407]
Other statements:
- MYO4 (located in cellular bud tip) [direct assay: PMID 20439999]
- MYO4 (located in cellular bud) [direct assay: PMID 20439999]
- MYO4 (located in mitochondrion) [high throughput direct assay: PMID 14576278]
- MYO4 (part of filamentous actin) [direct assay: PMID 11381095]